A mathematical model (Homo sapiens)

Compartments: tumor microenvironment (size 1) NCIT:C94498

Species
- T: initial 1; CL:0001064
- N: initial 1; CL:0000000

Reactions
1. tumor growth: (nothing) => T
   rate = tumor_microenvironment * log(rt, T, kt)
   GO:0008283
2. normal cell growth: (nothing) => N
   rate = tumor_microenvironment * log(rn, N, kn)
   GO:0008283
3. tumor inhibition: T => (nothing)
   modifier: N (raises the rate)
   rate = tumor_microenvironment * t_0(b, r0, N, r1)
   GO:0008219
4. normal cell stimulation: (nothing) => N
   modifier: T
   rate = tumor_microenvironment * stim(k, T, t)
   GO:0008283

Functions
- t_0(b, r0, N, r1) = b * r0 * N / (r1 + N)
- stim(k, T, t) = k * T * (1 - T / t)
- log(r, C, k) = r * C * (1 - C / k)

Parameters
rt = 0.3 1; kt = 1.2e+06 1; b = 1 1; r0 = 1 1; r1 = 1000 1; rn = 0.4 1; kn = 1e+06 1; k = 0.028 1; t = 300000 1

This is Feizabadi2011 - immunodeficiency in cancer core model (BioModels BIOMD0000000760).

Organism: Homo sapiens
Publication: PMID 21647303
Annotated as: GO:0002418

The paper describes a basic model of immune-cancer interaction. Created by COPASI 4.25 (Build 207)
This model is described in the article: Modeling the Effects of a Simple Immune System and Immunodeficiency on the Dynamics of Conjointly Growing Tumor and Normal Cells Mitra Shojania Feizabadi and Tarynn M. Witten International Journal of Biological Sciences 2011; 7(6):700-707
Abstract: In this paper, we develop a theoretical contribution towards the understanding of the complex behavior of conjoint tumor-normal cell growth under the influence of immuno-chemotheraputic agents under simple immune system response. In particular, we consider a core model for the interaction of tumor cells with the surrounding normal cells. We then add the effects of a simple immune system, and both immune-suppression factors and immuno-chemotherapeutic agents as well. Through a series of numerical simulations, we illustrate that the interdependency of tumor-normal cells, together with choice of drug and the nature of the immunodeficiency, leads to a variety of interesting patterns in the evolution of both the tumor and the normal cell populations.